Relations of Homo sapiens ARMCX2 in Comparative Toxicogenomics Database, through Pathway Commons
Gene-to-gene relations here were derived automatically, often by joining two papers through a shared chemical. They need not mean that one gene acts on the other.

ARMCX2 has its expression controlled by PPARA [PMID 19710929]; TGFB1 [PMID 30165855].
ARMCX2 is affected by 17beta-estradiol [PMID 30165855]; 2-methylcholine [PMID 21179406]; acrolein [PMID 32699268]; acrylamide [PMID 28959563, 32763439]; aflatoxin B1 [PMID 27153756]; alpha-pinene [PMID 32699268]; benzo[a]pyrene [PMID 27901495]; bisphenol A [PMID 31601247]; cobalt dichloride [PMID 19320972]; copper(II) sulfate [PMID 19549813]; doxorubicin [PMID 29803840]; fonofos [PMID 22847954]; iron dichloride [PMID 35984750]; nickel sulfate [PMID 22714537]; ozone [PMID 32699268]; parathion [PMID 22847954]; pirinixic acid [PMID 19710929]; potassium dichromate [PMID 23718831]; silicon dioxide [PMID 25351596]; sodium arsenite [PMID 24570342, 29301061]; sunitinib [PMID 31533062]; temozolomide [PMID 31758290]; terbufos [PMID 22847954]; valproic acid [PMID 21427059, 25979313, 29154799]; volatile organic compound [PMID 32699268].